RHEA:61316: germacra-1(10),4,11(13)-trien-12-al + reduced [NADPH--hemoprotein reductase] + O2 = germacra-1(10),4,11(13)-trien-12-oate + oxidized [NADPH--hemoprotein reductase] + H2O + 2 H(+)

Participants:
- germacra-1(10),4,11(13)-trien-12-al: CHEBI:62091; formula C15H22O, charge 0; SMILES C=C(C=O)[C@H]1C/C=C(\C)CC/C=C(\C)CC1
- reduced [NADPH--hemoprotein reductase]: GENERIC:11964; reactive part FMNH2 (CHEBI:57618)
- O2 [dioxygen]: CHEBI:15379; formula O2, charge 0; SMILES O=O
- germacra-1(10),4,11(13)-trien-12-oate: CHEBI:61301; formula C15H21O2, charge -1; SMILES C=C(C(=O)[O-])[C@H]1C/C=C(\C)CC/C=C(\C)CC1
- oxidized [NADPH--hemoprotein reductase]: GENERIC:11965; reactive part FMN (CHEBI:58210)
- H2O [water]: CHEBI:15377; formula H2O, charge 0; SMILES O
- 2 x H(+) [hydron]: CHEBI:15378; formula H, charge 1; SMILES [H+]
Reaction SMILES (left to right): C=C(C=O)[C@H]1C/C=C(\C)CC/C=C(\C)CC1.CC1=C(C)C=C2C(=C1)NC1=C(NC(=O)NC1=O)N2C[C@H](O)[C@H](O)[C@H](O)COP(=O)([O-])[O-].O=O>>C=C(C(=O)[O-])[C@H]1C/C=C(\C)CC/C=C(\C)CC1.CC1=C(C)C=C2C(=C1)/N=C1/C(=O)[N-]C(=O)N=C1N2C[C@H](O)[C@H](O)[C@H](O)COP(=O)([O-])[O-].[H]O[H].[H+].[H+]
Status: approved, chemically balanced.
Cross-references: MetaCyc RXN-8970; KEGG R12130
Comment: RHEA:61316 part of RHEA:30303

Literature: PMID:24704560, PMID:20351109
